Relations of Homo sapiens LINC00261 in Comparative Toxicogenomics Database, through Pathway Commons
This database curates links between chemicals and genes. Its gene-to-gene pairs are inferred by rule, often only because both genes are linked to the same chemical, so the cited papers may not show a direct effect.

LINC00261 has its expression controlled by NOG [PMID 27188386].
LINC00261 is affected by 17beta-estradiol [PMID 20106945]; 2,3,7,8-tetrachlorodibenzodioxine [PMID 20106945, 21632981, 26238291]; 4,4'-sulfonyldiphenol [PMID 31601247]; Arsenic [PMID 25304211]; Copper [PMID 20971185]; N,N-diethyl-m-toluamide [PMID 28991164]; N-Nitrosopyrrolidine [PMID 32234424]; O-methyleugenol [PMID 32234424]; aflatoxin B1 [PMID 20106945, 27153756, 30157460]; all-trans-retinoic acid [PMID 21934132]; azathioprine [PMID 22623647]; benzo[a]pyrene [PMID 20106945, 21632981, 26238291, 27901495, 32234424]; birabresib [PMID 35486664]; bisphenol A [PMID 30903817]; butanal [PMID 26079696]; cyclosporin A [PMID 20106945, 27989131]; dorsomorphin [PMID 27188386]; fipronil [PMID 28991164]; methylmercury chloride [PMID 23179753]; phenylmercury acetate [PMID 26272509, 27188386]; propanal [PMID 26079696]; propofol [PMID 35238236]; quercetin [PMID 21632981]; resorcinol [PMID 22623647]; silicon dioxide [PMID 25895662].
LINC00261 is affected by sodium arsenite [PMID 29301061, 32844245]; valproic acid [PMID 23179753, 25979313, 27188386, 29154799].